Caption: A simplified view of cytoplasmic 1C folate metabolism. Not all enzymes are shown. The reactions in blue supply the 1Cs required for DNA synthesis. The reactions in red form part of the folate pathway that produces the methyl donor SAM. A range of methyltransferase enzymes catalyze the transfer of the methyl group (CH3) from SAM to a number of substrates including DNA, i.e., methylation reactions. SAH is an inhibitor of methyltransferase enzymes. MTHFR, methyltetrahydrofolate reductase enzyme; SAH, S-adenosylhomocysteine; SAM, S-adenosylmethionine THF, tetrahydrofolate.
Paper: The Impact of Nutrition on Differential Methylated Regions of the Genome. Anne Parle-McDermott, et al. Adv Nutr. 2011 Nov;2(6):463-471. PMC3226384, F2
Pathway figure: A simplified view of cytoplasmic 1C folate metabolism
